5 reactions in ModelSEED biochemistry, ordered through shared intermediates.

1. unnamed reaction (rxn42360): O2 + Reduced flavin + Long-Chain-Fatty-Acids <=> H2O + Flavin + OMEGA-HYDROXY-FATTY-ACID
2. unnamed reaction (rxn43507): UDP-glucose + Hydroxy-fatty-acids <=> UDP + H+ + Beta-D-Glucosyloxy-FAs
3. unnamed reaction (rxn47809): UDP-glucose + Beta-D-Glucosyloxy-FAs <=> UDP + H+ + Sophorosyloxy-Fatty-Acids
4. unnamed reaction (rxn44931): Acetyl-CoA + Sophorosyloxy-Fatty-Acids <=> CoA + Sophorosyloxy-FAs-O-6-Acet
5. unnamed reaction (rxn43071): Acetyl-CoA + Sophorosyloxy-FAs-O-6-Acet <=> CoA + Sophorosyloxy-FAs-O-6-Diacet

Name of this MetaCyc pathway: sophorolipid biosynthesis
Classes: Fatty Acid and Lipid Biosynthesis